Melibiose
KEGG compound C05402
Also called: 6-O-(alpha-D-Galactopyranosyl)-D-glucopyranose; D-Gal-alpha1->6D-Glucose

Properties
* Formula: C12H22O11
* Exact mass: 342.1162
* Mol weight: 342.30

Reactions
* Melibiose + H2O <=> D-Galactose + D-Glucose (R01101, EC 3.2.1.22)
* Raffinose + H2O <=> Melibiose + D-Fructose (R02410, EC 3.2.1.26)
* D-Gal alpha 1->6D-Gal alpha 1->6D-Glucose + H2O <=> D-Galactose + Melibiose (R05549, EC 3.2.1.22)

Pathways
* Galactose metabolism (map00052)
* Metabolic pathways (map01100)
* ABC transporters (map02010)

Classification
* Compounds with biological roles > Carbohydrates > Oligosaccharides > Disaccharides

Comment
* Same as: G01275

Cross-references
* CAS: 585-99-9
* PubChem: 7769
* ChEBI: 28053
* KNApSAcK: C00001142
* PDB-CCD: MLB[PDBj]
* J-GLOBAL: J6.735K
